Gluten-reactive CD4+ T cells, activation leads to Gluten-reactive B cells and transglutaminase 2-reactive B cells, activation
Key event relationship 3342, AOP-Wiki
Upstream event: Gluten-reactive CD4+ T cells, activation
Downstream event: Gluten-reactive B cells and transglutaminase 2-reactive B cells, activation

Taxa (evidence): Homo sapiens (high)
Life stages: All life stages (high)
Sex: Unspecific (high)

Part of:
- Gluten-driven immune activation leading to celiac disease in genetically predisposed individuals (AOP 524)

Description:
The activation of gluten-reactive CD4+ T cells is a prerequisite for the activation of gluten- and TG2-reactive B cells. Gluten-reactive CD4+ T cells interact with B cells in the gastrointestinal lymphoid structures, providing the necessary signals for B cell activation and immunoglobulin class switching (Di Niro et al., 2012; Lindstad et al., 2021). This interaction produces plasma cells secreting IgA autoantibodies specific for transglutaminase 2 (TG2) and IgG antibodies specific for deamidated gliadin (Sollid et al., 1997). The production of these antibodies is a hallmark of celiac disease and is absent in healthy individuals (Dieterich et al., 1997).

Evidence collection:
Evidence was collected through a combination of literature searches and expert consultations. Experts contributed by reviewing drafted material asynchronously and participating in online discussions to refine the evidence base. Additionally, they provided key articles relevant to the topic, which served as a foundation for further literature searches in Scopus, PubMed, and Google Scholar. Keywords were tailored to each key event (KE) and key event relationship (KER) to ensure comprehensive coverage of relevant studies. The collected literature was systematically categorized in an Excel spreadsheet based on its relevance to specific KEs and KERs within the AOP. This approach facilitated the organization of data supporting different aspects of the pathway.

Weight of evidence:
Evidence was collected through a combination of literature searches and expert consultations. Experts contributed by reviewing drafted material asynchronously and participating in online discussions to refine the evidence base. Additionally, they provided key articles relevant to the topic, which served as a foundation for further literature searches in Scopus, PubMed, and Google Scholar. Keywords were tailored to each key event (KE) and key event relationship (KER) to ensure comprehensive coverage of relevant studies. The collected literature was systematically categorized in an Excel spreadsheet based on its relevance to specific KEs and KERs within the AOP. This approach facilitated the organization of data supporting different aspects of the pathway.

Biological plausibility:
B cells require direct interaction with antigen-specific helper T cells for activation (Lanzavecchia, 1985). This interaction is facilitated by the antigen serving as a bridge, allowing the T cell receptor (TCR) on T cells to engage with the peptide-MHC complex on B cells. Such antigen-specific T-B cell cooperation is crucial for initiating and sustaining adaptive immune responses, including those observed in celiac disease.
In celiac disease, gluten-reactive CD4+ T cells recognize gluten peptides presented by HLA-DQ2/8 molecules on antigen-presenting cells (APCs) (Koning et al., 2015). These activated T cells then provide essential help to B cells that have internalized and processed gluten or TG2-gluten complexes. The T-B cell interaction leads to B cell activation, proliferation, and differentiation into plasma cells secreting IgA autoantibodies against TG2 and IgG antibodies against deamidated gliadin.

Empirical evidence:
- Du Pre et al., (2019) studied B cell tolerance and autoantibody formation to TG2 with immunoglobulin knock-in mice. They demonstrated that gluten-reactive T cells assist autoreactive TG2-specific B cells through gluten-TG2 complex involvement.
- Lindstad et al., (2021) demonstrated that naive TG2-specific B cells and gluten-specific T cells can collaborate in an antigen-specific manner in vitro. Additionally, they show that TG2-gluten complexes are efficient antigens for TG2- and gluten-specific B cells and allow both types of B cells to receive help from gluten-specific T cells.

Uncertainties and inconsistencies:
There are no known inconsistencies.

Response-response relationship:
- Lindstad et al., (2021) showed strong T-cell proliferation when exposed to TG2-specific B cells at concentrations as low as 0.01 μg/mL.

Time scale:
- In the study carried out by du Pre et al., (2019) it is demonstrated that antibody production occurs after exposure to gluten-specific T cell epitope, among other components, in contrast to not exposing the mice model to the T cell epitope. The time scale is unclear in the study, as the IgG measurement is done 6 days after administration, however, it indicates a sequential process.

Feedback loops:
Deamidated gliadin—and TG2-specific B cells act as highly efficient antigen-presenting cells for the gluten-specific CD4 T cells, amplifying the gluten-specific T cell response, which, in turn, enhances B cell activation. (Di Niro et al., 2012).

Taxonomic applicability:
Celiac disease, as it is currently understood, is a human-specific autoimmune disorder. Some animal models have been developed to reproduce aspects of the disease, but celiac disease is exclusive to humans. (Marietta et al., 2011).
While this KER applies to both sexes, it is important to note that females are more likely to be affected by celiac disease, and sex-based differences in immune response can influence clinical outcomes (Janson-Knodell et al., 2019; Klein and Fanagan, 2016).

References:
- Di Niro R, Mesin L, Zheng NY, Stamnaes J, Morrissey M, Lee JH, Huang M, Iversen R, du Pré MF, Qiao SW, Lundin KE, Wilson PC, Sollid LM. High abundance of plasma cells secreting transglutaminase 2-specific IgA autoantibodies with limited somatic hypermutation in celiac disease intestinal lesions. Nat Med. 2012 Feb 26;18(3):441-5. doi: 10.1038/nm.2656. PMID: 22366952; PMCID: PMC4533878.
- du Pré MF, Blazevski J, Dewan AE, Stamnaes J, Kanduri C, Sandve GK, Johannesen MK, Lindstad CB, Hnida K, Fugger L, Melino G, Qiao SW, Sollid LM. B cell tolerance and antibody production to the celiac disease autoantigen transglutaminase 2. J Exp Med. 2020 Feb 3;217(2):e20190860. doi: 10.1084/jem.20190860. PMID: 31727780; PMCID: PMC7041703.
- Dieterich W, Ehnis T, Bauer M, Donner P, Volta U, Riecken EO, Schuppan D. Identification of tissue transglutaminase as the autoantigen of celiac disease. Nat Med. 1997 Jul;3(7):797-801. doi: 10.1038/nm0797-797. PMID: 9212111.
- Jansson-Knodell CL, Hujoel IA, West CP, Taneja V, Prokop LJ, Rubio-Tapia A, Murray JA. Sex Difference in Celiac Disease in Undiagnosed Populations: A Systematic Review and Meta-analysis. Clin Gastroenterol Hepatol. 2019 Sep;17(10):1954-1968.e13. doi: 10.1016/j.cgh.2018.11.013. Epub 2018 Nov 16. PMID: 30448593.
- Klein SL, Flanagan KL. Sex differences in immune responses. Nat Rev Immunol. 2016 Oct;16(10):626-38. doi: 10.1038/nri.2016.90. Epub 2016 Aug 22. PMID: 27546235.
- Koning F, Thomas R, Rossjohn J, Toes RE. Coeliac disease and rheumatoid arthritis: similar mechanisms, different antigens. Nat Rev Rheumatol. 2015 Aug;11(8):450-61. doi: 10.1038/nrrheum.2015.59. Epub 2015 May 19. PMID: 25986717.
- Lanzavecchia A. Antigen-specific interaction between T and B cells. Nature. 1985 Apr 11-17;314(6011):537-9. doi: 10.1038/314537a0. PMID: 3157869.
- Lindstad CB, Dewan AE, Stamnaes J, Sollid LM, du Pré MF. TG2-gluten complexes as antigens for gluten-specific and transglutaminase-2 specific B cells in celiac disease. PLoS One. 2021 Nov 3;16(11):e0259082. doi: 10.1371/journal.pone.0259082. PMID: 34731200; PMCID: PMC8565743.
- Marietta EV, David CS, Murray JA. Important lessons derived from animal models of celiac disease. Int Rev Immunol. 2011 Aug;30(4):197-206. doi: 10.3109/08830185.2011.598978. PMID: 21787225; PMCID: PMC3480308.
- Sollid LM, Molberg O, McAdam S, Lundin KE. Autoantibodies in coeliac disease: tissue transglutaminase--guilt by association? Gut. 1997 Dec;41(6):851-2. doi: 10.1136/gut.41.6.851. PMID: 9462222; PMCID: PMC1891617.